Terpene metabolism in Bruguiera gymnorhiza (Burma mangrove) (Rhizophora gymnorhiza)

Class: Terpene metabolism

Member: Beta-amyrin synthase, gene BAS, UniProt A8CDT2, EC 5.4.99.39
  (S)-2,3-epoxysqualene => beta-amyrin [RHEA:31007] PMID:17803686
  Function: Oxidosqualene cyclase that specifically catalyzes the biosynthesis of beta-amyrin.
  Evidence for the pathway: curator inference (PMID:17803686)
Member: Lupeol synthase, gene LUS, UniProt A8CDT3, EC 5.4.99.41
  (S)-2,3-epoxysqualene => lupeol [RHEA:31383] PMID:17803686
  Evidence for the pathway: curator inference (PMID:17803686)
